One subsystem of iHN637, a genome-scale metabolic model of Clostridium ljungdahlii DSM 13528: 4 reactions and 8 genes.

reaction | equation | compartment | EC | gene rule | PMID
Glucose-1-phosphate thymidylyltransferase | DTTP + D-Glucose 1-phosphate + H+ -> DTDPglucose + Diphosphate | cytosol | 2.7.7.24 | CLJU_RS02620 or CLJU_RS02735 | -
DTDPglucose 4,6-dehydratase | DTDPglucose -> DTDP-4-dehydro-6-deoxy-D-glucose + H2O | cytosol | 4.2.1.46 | CLJU_RS02730 or CLJU_RS02615 | -
DTDP-4-dehydrorhamnose 3,5-epimerase | DTDP-4-dehydro-6-deoxy-D-glucose -> DTDP-4-dehydro-6-deoxy-L-mannose | cytosol | 5.1.3.13 | CLJU_RS02630 or CLJU_RS02745 | -
DTDP-4-dehydrorhamnose reductase | DTDP-4-dehydro-6-deoxy-L-mannose + H+ + NADPH -> DTDP-L-rhamnose + NADP+ | cytosol | 1.1.1.133 | CLJU_RS02625 or CLJU_RS02740 | -

Subsystem: Polyketide sugar unit biosynthesis